Pathway figure: MRNA Translation by Hormone Receptors in Breast and Prostate Cancer
Paper: Regulation of mRNA Translation by Hormone Receptors in Breast and Prostate Cancer. Jianling Xie, et al. Cancers (Basel). 2021 Jul;13(13):3254. PMC8268847, F3
Automatic matches of the figure's words to Homo sapiens gene names (unchecked): EIF2A, ELF3, EEF2K, ELP3, ALKBH8, CTU2, CTU1, MT-TA

Caption: Schematic presentation summarizes reported major ER-driven translational control. ER can modulate translation initiation via stimulation of mTORC1 and eIF2α. It can also affect UPR via regulating the release of EnR Ca2+. ER inhibition triggers the AMPK/eEF2K pathway, and subsequently alleviates translation elongation. ER may also indirectly impact on translation elongation of mRNAs enriched in codons containing mcm5s2U34-modified tRNAs.
